# C1c-C5a:*-*:C1b+C1y+O1a-C1b+C1y+O5a
KEGG reaction class RC01220 (atom-type changes at the reaction centre, the different atoms and the matched atoms)

Substrate-product pairs
3alpha,21-Dihydroxy-5beta-pregnane-11,20-dione / 3alpha,20alpha,21-Trihydroxy-5beta-pregnan-11-one
(3R,4R)-3-[(1S)-1-Hydroxyalkyl]-4-(hydroxymethyl)oxolan-2-one / (3R,4R)-3-Alkanoyl-4-(hydroxymethyl)oxolan-2-one
3-[(3aS,4S,5R,7aS)-5-Hydroxy-7a-methyl-1-oxooctahydro-1H-inden-4-yl]-3-hydroxypropanoyl-CoA / 3-[(3aS,4S,5R,7aS)-5-Hydroxy-7a-methyl-1-oxooctahydro-1H-inden-4-yl]-3-oxopropanoyl-CoA

Reactions
3alpha,20alpha,21-Trihydroxy-5beta-pregnan-11-one + NAD+ <=> 3alpha,21-Dihydroxy-5beta-pregnane-11,20-dione + NADH + H+ (R04844)
(3R,4R)-3-[(1S)-1-Hydroxyalkyl]-4-(hydroxymethyl)oxolan-2-one + NADP+ <=> (3R,4R)-3-Alkanoyl-4-(hydroxymethyl)oxolan-2-one + NADPH + H+ (R11776)
3-[(3aS,4S,5R,7aS)-5-Hydroxy-7a-methyl-1-oxooctahydro-1H-inden-4-yl]-3-hydroxypropanoyl-CoA <=> 3-[(3aS,4S,5R,7aS)-5-Hydroxy-7a-methyl-1-oxooctahydro-1H-inden-4-yl]-3-oxopropanoyl-CoA (R13478)

Pathways
Steroid hormone biosynthesis (rn00140)
Steroid degradation (rn00984)

Orthologs
3alpha(or 20beta)-hydroxysteroid dehydrogenase [EC:1.1.1.53] (K00038)
3-hydroxyl acyl-CoA dehydrogenase [EC:1.1.-.-] (K28225)
